# Inner membrane protein YbhI (ybhI, b0770, UniProt P75763)

Organism: Escherichia coli K-12 MG1655
General function: transmembrane transport

## Gene Ontology
Function: integral component of membrane; plasma membrane; sodium ion transport; transmembrane transport; transporter activity